alpha-maltotetraose (cpd40116) in ModelSEED biochemistry

formula C24H42O21, charge 0; SMILES OC[C@H]1O[C@H](O[C@H]2[C@H](O)[C@@H](O)[C@@H](O[C@H]3[C@H](O)[C@@H](O)[C@@H](O[C@H]4[C@H](O)[C@@H](O)[C@@H](O)O[C@@H]4CO)O[C@@H]3CO)O[C@@H]2CO)[C@H](O)[C@@H](O)[C@@H]1O; InChIKey LUEWUZLMQUOBSB-ZLBHSGTGSA-N

Synonyms: WURCS=2.0/1,4,3/[a2122h-1a_1-5]/1-1-1-1/a4-b1_b4-c1_c4-d1; alpha-D-Glc-(1->4)-alpha-D-Glc-(1->4)-alpha-D-Glc-(1->4)-alpha-D-Glc; alpha-D-Glcp-(1->4)-alpha-D-Glcp-(1->4)-alpha-D-Glcp-(1->4)-alpha-D-Glcp; alpha-D-glucopyranosyl-(1->4)-alpha-D-glucopyranosyl-(1->4)-alpha-D-glucopyranosyl-(1->4)-alpha-D-glucopyranose; alpha-D-glucosyl-(1->4)-alpha-D-glucosyl-(1->4)-alpha-D-glucosyl-(1->4)-alpha-D-glucose

ChEBI 61988

Formed in:
- Maltose + alpha-maltotriose <=> beta-D-Glucose + alpha-maltotetraose (rxn49896)
- Phosphate + alpha-maltopentaose <=> Glucose-1-phosphate + alpha-maltotetraose (rxn49904)
Consumed in:
- Maltose + alpha-maltotetraose <=> beta-D-Glucose + alpha-maltopentaose (rxn49897)
- Phosphate + alpha-maltotetraose <=> Glucose-1-phosphate + alpha-maltotriose (rxn49907)